Regulon: Lysine regulon
Organism: Bacillus cereus ATCC 14579
Source: RegPrecise 3
Regulator type: RNA regulatory element
Size: 4 genes in 4 operons
Method: comparative genomics reconstruction; positions are relative to the first gene's start codon
Biological process: Lysine biosynthesis
Effector: Lysine
Regulator family: RF00168
Regulog: Lysine - Bacillales

Regulated operons:
Operon yvsH
  Element: TCGGTGAGGTAGAGG... at -330 (score 128.3)
  yvsH (BC0865): Putative lysine permease
Operon lysP
  Element: GATGAGGTAGAGGTT... at -295 (score 121.4)
  lysP (BC3052): Lysine-specific permease
Operon lysA
  Element: TCAAAGGTAGAGGCC... at -361 (score 120.5)
  lysA (BC1419): Diaminopimelate decarboxylase (EC 4.1.1.20)
Operon lysC
  Element: AACGTGAGATAGAGG... at -390 (score 126.2)
  lysC (BC1748): Aspartokinase (EC 2.7.2.4)
